MNXR117043: citrate:serine ligase

Reaction: citrate + ATP + L-serine = diphosphate + O-citryl-L-serine + AMP
Mass and charge balanced.
Compounds:
- citrate (MNXM1107752; chebi:16947), C6H5O7, charge -3, SMILES O=C([O-])CC(O)(CC(=O)[O-])C(=O)[O-]
- ATP (MNXM3; chebi:30616), C10H12N5O13P3, charge -4, SMILES NC1=NC=NC2=C1N=CN2[C@@H]1O[C@H](COP(=O)([O-])OP(=O)([O-])OP(=O)([O-])[O-])[C@@H](O)[C@H]1O
- L-serine (MNXM737787; chebi:33384), C3H7NO3, charge 0, SMILES [NH3+][C@@H](CO)C(=O)[O-]
- diphosphate (MNXM11; chebi:33019), HO7P2, charge -3, SMILES [H]OP(=O)([O-])OP(=O)([O-])[O-]
- O-citryl-L-serine (MNXM12498; metacycM:CPD-12576), C9H11NO9, charge -2, SMILES [NH3+][C@@H](COC(=O)CC(O)(CC(=O)[O-])C(=O)[O-])C(=O)[O-]
- AMP (MNXM728294; chebi:456215), C10H12N5O7P, charge -2, SMILES NC1=NC=NC2=C1N=CN2[C@@H]1O[C@H](COP(=O)([O-])[O-])[C@@H](O)[C@H]1O
EC numbers: 6.3.2

The same reaction in each source database:
- MetaCyc RXN-11607: citrate + ATP + L-serine => O-citryl-L-serine + AMP + diphosphate
- ModelSEED rxn21985 (citrate:serine ligase; RXN-11607.c): ATP + L-Serine + Citrate = PPi + AMP + H+ + O-citryl-L-serine
